Systems glycobiology for discovering drug targets, biomarkers, and rational designs for glyco-immunotherapy
Systems glycobiology for discovering drug targets, biomarkers, and rational designs for glyco-immunotherapy. Austin W. T. Chiang, et al. J Biomed Sci. 2021;28:50. PMC8218521, F2

Glycan synthesis and epigenetic miRNA-regulation of the glycosylation machinery in the tumor microenvironment. (Top panel) MiRNA regulation in the glycan precursor synthesis (sugar/nucleotide sugar transport and monosaccharide synthesis). Sugar transporters transport different types of extracellular sugars into cells (dashed lines), and the sugars are further converted into nucleotide sugars (solid lines). The filled black circle indicated metabolites leading to nucleotide sugars, and all the other graphical symbols match those in Symbol Nomenclature for Glycans (SNFG) (https://www.ncbi.nlm.nih.gov/glycans/snfg.html). The nucleotide sugar synthesis pathway is replotted from []. (Bottom panel) MiRNA regulation in the N-linked glycan synthesis. The monosaccharides will be transported (dashed lines) to ER or Golgi, in which a variety of glycosyltransferases are responsible for a series of reactions (e.g., precursor synthesis, core branching, and maturation; indicated in the bottom panel) to synthesize complex glycans. All the miRNA regulations in the glycosylation machinery are indicated by red colors, in which the miRNAs were experimentally validated to target these glycosyltransferases (see details in the main text). All the enzymes or transporters are indicated by their gene symbols (blue colors)

Text mining of the figure suggests these Homo sapiens genes: GALM, SLC5A1, GAL, FUT8, GALT, DPM1, DPM3, DPM2, HK1, HK2, GCK, MGAT1, GALE, ALG13, PGM1, UGP2, UGDH, MAN2A1, GPI, SLC35A2, NAGK, GFPT1, MPI, ALG3, MIR342, MGAT2, PGM3, PMM1, GMDS, GMPPA, GMPPB, SLC35D4, SLC35B4, ST3, UAP1, GFUS, SLC35A3, FCSK, GNE, MGAT5, TSPAN31, SLC35A1, NANP, CMAS
Text mining of the figure suggests these Mus musculus genes: Galm, Mir129-1, Mir1291, Slc5a1, Gal, Fut8, Galt, Dpm1, Dpm3, Dpm2, Hk1, Hk2, Hk, Gck, Mgat1, Gale, Alg13, Alg14, Pgm1, Ugp2, Ugdh, Man2a1, Slc2a2, Slc2a3, Slc35a2, Nagk, Gfpt1, Mpi, Alg3, Mir342, Mgat2, Pgm3, Pmm1, Gmds, Gmppa, Gmppb, Gprasp3, Slc35b4, Uap1, Gfus, Slc35a3, Fcsk, Gne, Mgat5, Tspan31, Slc35a1, Nanp
